Oxidative stress intracellular signaling pathways in lung cancer
Glycoproteomics using so-called ‘fluid-biopsy’ specimens in the discovery of lung cancer biomarkers. Promise and challenge. Qing Kay Li, et al. Proteomics Clin Appl. ;7(1-2):55-69. PMC5079647, Figure 5

Oxidative stress intracellular signaling pathways in lung cancer. NRF2 (nuclear erythroid-2 related factor 2) is a transcription factor that regulates the expression of genes encoding antioxidants and xenobiotic detoxification enzymes. The elevated levels of NRF2 have been shown to regulate cancer cell survival and potentially protect against chemotherapeutic agents. The mechanism that regulates increased NRF2 expression involves KEAP1 (Kelch-like ECH-associated protein) and ARE (antioxidant response element) expression. In the network, MGAT5 (Mannosyl (α-1,6-)-glycoprotein β-1,6,-N-accetyl-glucosaminyltransferase) gene encodes mannosyl (α-1,6-)-glycoprotein β-1,6-N-acetyl-glucosaminyltransferase, which regulates the synthesis of protein-bound oligosaccharides on the cell surface. Mgat5/N-glycan interaction is involved in cell-cycle progression (p53 pathway).

Candidate Mus musculus genes, from OCR of the figure and alias matching: Keap1, Mgat5, 106821731
